UDP-alpha-D-galactose:1,2-diacyl-3-beta-D-galactosyl-sn-glycerol 6-alpha-D-galactosyltransferase
KEGG reaction R04469

## Equation
1,2-Diacyl-3-beta-D-galactosyl-sn-glycerol + UDP-alpha-D-galactose <=> Digalactosyl-diacylglycerol + UDP

## Compounds
  UDP (C00015, C9H14N2O12P2)
  UDP-alpha-D-galactose (C00052, C15H24N2O17P2)
  1,2-Diacyl-3-beta-D-galactosyl-sn-glycerol (C03692, C11H16O10R2)
  Digalactosyl-diacylglycerol (C06037, C17H26O15R2)

## Substrate-product pairs
  UDP / UDP-alpha-D-galactose (RC00005)
  1,2-Diacyl-3-beta-D-galactosyl-sn-glycerol / Digalactosyl-diacylglycerol (RC00059)

## Pathways
  Glycerolipid metabolism (map00561)
  Metabolic pathways (map01100)

## Enzymes
  digalactosyldiacylglycerol synthase (EC 2.4.1.241)

## Orthologs
  digalactosyldiacylglycerol synthase (DGD, K09480): Arabidopsis DGD1, DGD2

## Cross-references
  RHEA: 10523
